Cyclophosphamide
Sus scrofa, Comparative Toxicogenomics Database, MeSH D003520

Cyclophosphamide results in decreased expression of mRNA:
- BCL2, POU5F1, SOD1, SOX2 (PMID 37980972)

Cyclophosphamide results in increased expression of mRNA:
- BAX (PMID 37980972)

Cyclophosphamide results in increased expression of protein:
- H2AX (PMID 37980972)

Interactions in context:
- Panobinostat inhibits the reaction [Cyclophosphamide results in increased expression of BAX mRNA] (PMID 37980972)
- Panobinostat inhibits the reaction [Cyclophosphamide results in decreased expression of BCL2 mRNA] (PMID 37980972)
- Panobinostat inhibits the reaction [Cyclophosphamide results in increased expression of H2AX protein] (PMID 37980972)
- [Panobinostat co-treated with Cyclophosphamide] results in increased expression of NANOG mRNA (PMID 37980972)
- Panobinostat inhibits the reaction [Cyclophosphamide results in decreased expression of POU5F1 mRNA] (PMID 37980972)
- Panobinostat inhibits the reaction [Cyclophosphamide results in decreased expression of SOD1 mRNA] (PMID 37980972)
- Panobinostat inhibits the reaction [Cyclophosphamide results in decreased expression of SOX2 mRNA] (PMID 37980972)

Effects on cell and tissue processes:
- Cyclophosphamide results in increased apoptotic process, in Embryo, Mammalian, Blastocyst (PMID 37980972)
- Cyclophosphamide results in increased apoptotic process, in Oocytes (PMID 37980972)
- Panobinostat inhibits the reaction [Cyclophosphamide results in increased apoptotic process], in Embryo, Mammalian, Blastocyst (PMID 37980972)
- [Cyclophosphamide results in decreased embryo development] which results in decreased blastocyst formation, in Embryo, Mammalian, Blastocyst (PMID 37980972)
- Panobinostat inhibits the reaction [[Cyclophosphamide results in decreased embryo development] which results in decreased blastocyst formation], in Embryo, Mammalian, Blastocyst (PMID 37980972)
- Cyclophosphamide results in increased DNA catabolic process, endonucleolytic, in Oocytes (PMID 37980972)
- [Cyclophosphamide results in increased DNA catabolic process, endonucleolytic] which results in increased expression of H2AX protein, in Oocytes (PMID 37980972)
- Cyclophosphamide results in decreased embryo development, in Embryo, Mammalian (PMID 37980972)
- Cyclophosphamide results in decreased embryonic cleavage, in Embryo, Mammalian (PMID 37980972)
- Cyclophosphamide affects glutathione metabolic process, in Oocytes (PMID 37980972)
- [Cyclophosphamide affects glutathione metabolic process] which results in decreased abundance of Glutathione, in Oocytes (PMID 37980972)
- Cyclophosphamide results in decreased histone H4-K12 acetylation, in Oocytes (PMID 37980972)
- Cyclophosphamide results in decreased histone H4-K12 acetylation, in Embryo, Mammalian (PMID 37980972)
- Panobinostat inhibits the reaction [Cyclophosphamide results in decreased histone H4-K12 acetylation], in Embryo, Mammalian (PMID 37980972)
- Cyclophosphamide affects mitochondrion localization, in Oocytes, Mitochondria (PMID 37980972)
- Cyclophosphamide affects oocyte maturation, in Oocytes (PMID 37980972)
- [Cyclophosphamide affects spindle assembly involved in female meiosis II] which affects oocyte maturation, in Oocytes (PMID 37980972)
- Cyclophosphamide affects reactive oxygen species metabolic process, in Oocytes (PMID 37980972)
- [Cyclophosphamide affects reactive oxygen species metabolic process] which results in increased abundance of Reactive Oxygen Species, in Oocytes (PMID 37980972)
- Cyclophosphamide affects regulation of mitochondrial membrane potential, in Oocytes, Mitochondria (PMID 37980972)
- Cyclophosphamide affects spindle assembly involved in female meiosis II, in Oocytes (PMID 37980972)
